Pathway: pyruvate fermentation to lactate
Organism: Macrococcoides caseolyticum (strain JCSC5402) (Macrococcus caseolyticus)

Class: Fermentation

Sub-pathway: (S)-lactate from pyruvate
Step 1 of 1: L-lactate dehydrogenase, gene ldh (MCCL_0163), UniProt B9E9F9, EC 1.1.1.27
  (S)-lactate + NAD(+) = pyruvate + NADH + H(+) [RHEA:23444]
  Regulation: Allosterically activated by fructose 1,6-bisphosphate (FBP).
  Location: Cytoplasm
  Function: Catalyzes the conversion of lactate to pyruvate.
  Evidence for the pathway: by sequence model
